ASAH2 (Neutral ceramidase, Q9NR71), Homo sapiens

Lipid metabolism enzyme curated in SwissLipids (SLP:000000163). Curated reactions: 4.

1. N-(dodecanoyl)-sphing-4-enine + H2O => dodecanoate + octadecasphing-4-enine (RHEA:41292)
2. N-(hexadecanoyl)-sphing-4-enine + H2O => octadecasphing-4-enine + hexadecanoate (RHEA:38892)
3. H2O + N-(hexadecanoyl)-sphing-4-enine <= hexadecanoate + octadecasphing-4-enine (RHEA:38893)
4. N-octanoylsphingosine + H2O => octadecasphing-4-enine + octanoate (RHEA:45093)